MNXR204834: reaction in the MetaNetX namespace

Reaction: GDP + alpha-L-fucose = GDP-L-fucose + (Gal)3 (GalNac)1 (Glc)1 (GlcNac)1 (LFuc)1 (Cer)1
Not balanced or not checked.
Compounds:
- GDP (MNXM1103285; chebi:58189), C10H12N5O11P2, charge -3, SMILES NC1=NC2=C(N=CN2[C@@H]2O[C@H](COP(=O)([O-])OP(=O)([O-])[O-])[C@@H](O)[C@H]2O)C(=O)N1
- alpha-L-fucose (MNXM1364298; chebi:42548), C6H12O5, charge 0, SMILES C[C@@H]1O[C@@H](O)[C@@H](O)[C@H](O)[C@@H]1O
- GDP-L-fucose (MNXM1364175; chebi:17009), C16H25N5O15P2, charge 0, SMILES C[C@@H]1OC(OP(=O)(O)OP(=O)(O)OC[C@H]2O[C@@H](N3C=NC4=C3N=C(N)NC4=O)[C@H](O)[C@@H]2O)[C@@H](O)[C@H](O)[C@@H]1O
- (Gal)3 (GalNac)1 (Glc)1 (GlcNac)1 (LFuc)1 (Cer)1 (MNXM1563975; vmhM:galacgalfuc12gal14acglcgalgluside_hs), C65H112N3O37*, charge 0, SMILES [*]C(=O)N[C@@H](CO[C@@H]1O[C@H](CO)[C@@H](O[C@@H]2O[C@H](CO)[C@H](O[C@H]3O[C@H](CO)[C@H](O)[C@H](O[C@@H]4O[C@H](CO)[C@@H](O)[C@H](O[C@@H]5O[C@H](CO)[C@H](O)[C@H](O[C@H]6O[C@H](CO)[C@H](O)[C@H](O)[C@H]6NC(C)=O)[C@H]5O[C@@H]5O[C@@H](C)[C@@H](O)[C@@H](O)[C@@H]5O)[C@H]4NC(C)=O)[C@H]3O)[C@H](O)[C@H]2O)[C@H](O)[C@H]1O)[C@H](O)/C=C/CCCCCCCCCCCCC

The same reaction in each source database:
- VMH FUT15g: (Gal)3 (GalNac)1 (Glc)1 (GlcNac)1 (LFuc)1 (Cer)1 + GDP-L-fucose(2-) => h + Type IIIH glycolipid + GDP
- VMH HMR_0886: GDP-L-fucose(2-) + (Gal)3 (GalNac)1 (Glc)1 (GlcNac)1 (LFuc)1 (Cer)1 => GDP + Type IIIH glycolipid
